An enzyme

## Reaction
* ATP + [Goodpasture antigen-binding protein] = ADP + [Goodpasture antigen-binding phosphoprotein]

## Reactions in KEGG
* ATP + Protein <=> ADP + Phosphoprotein (R00162)

## Substrates
* ATP; [Goodpasture antigen-binding protein]

## Products
* ADP; [Goodpasture antigen-binding phosphoprotein]

The enzyme described above: Goodpasture-antigen-binding protein kinase
EC 2.7.11.9
Class: Transferases > Transferring phosphorus-containing groups > Protein-serine/threonine kinases
Systematic name: ATP:[Goodpasture antigen-binding protein] phosphotransferase
Also called: GPBPK; GPBP kinase; STK11; Goodpasture antigen-binding protein kinase

## Comment
* This serine/threonine kinase specifically binds to and phosphorylates the N-terminal region of the human Goodpasture antigen, which is located on the alpha3 chain of collagen IV and is involved in autoimmune disease.

## History
* EC 2.7.11.9 created 2005 (EC 2.7.1.37 part-incorporated 2005)

## References
* Raya A et al. Characterization of a novel type of serine/threonine kinase that specifically phosphorylates the human goodpasture antigen. J Biol Chem 274:12642-9 (1999) PMID:10212244
* Raya A et al. Goodpasture antigen-binding protein, the kinase that phosphorylates the goodpasture antigen, is an alternatively spliced variant implicated in autoimmune pathogenesis. J Biol Chem 275:40392-9 (2000) PMID:11007769
